# Cathepsin A-beta-galactosidase-neuraminidase complex

Organism: Homo sapiens
Source: CORUM
Cell line: placenta
Purification: affinity chromatography technology
Reference: PMID 8053688

Cathepsin A (lysosomal protective protein, CTSA) stabilizes beta-galactosidase and activates neuraminidase by forming a high-molecular-weight lysosomal complex.

Subunits (3):
- CTSA (cathepsin A): Lysosomal protective protein
- GLB1 (galactosidase beta 1): Beta-galactosidase
- NEU1 (neuraminidase 1): Sialidase-1

Synonyms: CTSA-GLB1-NEU1 complex
Functions: lysosome; galactosidase activity
Disease: Galactosialidosis is caused by absence of structural interaction between cathepsin A, beta-Gal and neuraminidase (PMID: 1907282).
